Reaction class: C1b-C2a:O1a-*:C1c-C2c; C1c-C2c:*-*:C1a+C1b+C5a-C1a+C2a+C5a
KEGG reaction class RC01103 (atom-type changes at the reaction centre, the different atoms and the matched atoms)

Substrate-product pairs
- 2-Methylprop-2-enoyl-CoA / (S)-3-Hydroxyisobutyryl-CoA

Reactions
- 2-Methylprop-2-enoyl-CoA + H2O <=> (S)-3-Hydroxyisobutyryl-CoA (R04224)

Pathways
- Valine, leucine and isoleucine degradation (rn00280)
- Metabolic pathways (rn01100)

Orthologs
- enoyl-CoA hydratase [EC:4.2.1.17] (K01692)
- 3-hydroxyacyl-CoA dehydrogenase / enoyl-CoA hydratase / 3-hydroxybutyryl-CoA epimerase [EC:1.1.1.35 4.2.1.17 5.1.2.3] (K01782)
- 3-hydroxyacyl-CoA dehydrogenase / enoyl-CoA hydratase / 3-hydroxybutyryl-CoA epimerase / enoyl-CoA isomerase [EC:1.1.1.35 4.2.1.17 5.1.2.3 5.3.3.8] (K01825)
- enoyl-CoA hydratase [EC:4.2.1.17] (K07511)
- enoyl-CoA hydratase / 3-hydroxyacyl-CoA dehydrogenase / 3,2-trans-enoyl-CoA isomerase [EC:4.2.1.17 1.1.1.35 5.3.3.8] (K07514)
- enoyl-CoA hydratase / long-chain 3-hydroxyacyl-CoA dehydrogenase [EC:4.2.1.17 1.1.1.211] (K07515)
